Selenocysteinyl-tRNA(Sec) biosynthesis in Limosilactobacillus reuteri (strain DSM 20016) (Lactobacillus reuteri)

Class: Aminoacyl-tRNA biosynthesis

Sub-pathway: L-seryl-tRNA(Sec) from L-serine and tRNA(Sec)
Step 1 of 1: Serine--tRNA ligase, gene serS (Lreu_0097), UniProt A5VHP5, EC 6.1.1.11
  tRNA(Ser) + L-serine + ATP = L-seryl-tRNA(Ser) + AMP + diphosphate + H(+) [RHEA:12292]
  tRNA(Sec) + L-serine + ATP = L-seryl-tRNA(Sec) + AMP + diphosphate + H(+) [RHEA:42580]
  Location: Cytoplasm
  Function: Catalyzes the attachment of serine to tRNA(Ser). Is also able to aminoacylate tRNA(Sec) with serine, to form the misacylated tRNA L-seryl-tRNA(Sec), which will be further converted into selenocysteinyl-tRNA(Sec).
  Evidence for the pathway: by sequence model
